phosphoribosylglycinamide formyltransferase
KEGG ortholog K00601
EC: 2.1.2.2

[Reactions catalysed]
10-Formyltetrahydrofolate + 5'-Phosphoribosylglycinamide <=> Tetrahydrofolate + 5'-Phosphoribosyl-N-formylglycinamide (R04325)
5'-Phosphoribosylglycinamide + 5,10-Methenyltetrahydrofolate + H2O <=> 5'-Phosphoribosyl-N-formylglycinamide + Tetrahydrofolate (R04326)

[Pathways]
Purine metabolism (map00230)
One carbon pool by folate (map00670)
Metabolic pathways (map01100)
Biosynthesis of secondary metabolites (map01110)

[Modules]
De novo purine biosynthesis, PRPP + glutamine => IMP (M00048)

[Functional classification]
Enzymes > 2. Transferases > 2.1  Transferring one-carbon groups > 2.1.2  Hydroxymethyl-, formyl- and related transferases > 2.1.2.2  phosphoribosylglycinamide formyltransferase 1

[Genes in model organisms]
Saccharomyces cerevisiae (budding yeast): ADE8
Arabidopsis thaliana (thale cress): AT1G31220
Schizosaccharomyces pombe (fission yeast): ade5
Oryza sativa japonica (Japanese rice): 112939360, 4345953

[Cross-references]
GO: 0004644

[References]
Schnorr KM et al. Molecular characterization of Arabidopsis thaliana cDNAs encoding three purine biosynthetic enzymes. Plant J 6:113-21 (1994) PMID:7920700
